Regulation of endogenous retroelements by the Human Silencing Hub (HUSH) complex

Organism: Homo sapiens
Source: Reactome R-HSA-9843970; GO: transposable element silencing by heterochromatin formation (GO:0141005)

The Human Silencing Hub (HUSH) complex comprises MPHOSPH8 (MPP8), Periphilin (PHPLN1), and TASOR, which appears to act as a scaffold that binds the other subunits (reviewed in Seczynska and Lehner 2023). The HUSH complex preferentially represses transcription of young LINE1 retroelements (Liu et al. 2018, Robbez-Masson et al. 2018) and some HIV integrants (Tchasovnikarova et al. 2015, Zhu et al. 2018, Chougui and Margottin-Goguet 2019).
The HUSH complex creates repressive chromatin in two ways (reviewed in Seczynska and Lehner 2023). Firstly, HUSH can cause spreading of existing heterochromatin by binding existing trimethylated H3K9 and recruiting SETDB1 to trimethylate H3K9 of adjacent nucleosomes (Tchasovnikarova et al. 2015). Secondly, HUSH can initiate heterochromatin by binding nascent transcripts via its PHPLN1 subunit and recruiting SETDB1 to trimethylate lysine-9 of histone H3 (H3K9) at the locus being transcribed (Seczynska et al. 2022).
By an uncharacterized mechanism, the HUSH complex targets long intronless cDNAs, such as those produced by retroelements, as well as unusually long exons of normal cellular genes (Seczynska et al. 2022). Introns somehow protect against silencing by HUSH, though actual splicing is not required (Seczynska et al. 2022). In mice, ZNF638 (NP220, Znf638 gene) recruits the HUSH complex to unintegrated murine leukemia virus (MLV) (Zhu et al. 2018) and in human cells ZNF638 (NP220) and HUSH silence recombinant adeno-associated viruses (Das et al. 2022). The potential recruitment of HUSH by ZNF638 to human retroelements is not yet demonstrated.
Evidence (PubMed): 34878926, 26022416, 30809215, 29728366, 30487602, 34794168, 36754727, 29211708

Part of: Regulation of endogenous retroelements

Steps in order:

Step 1. EHMT1,EHMT2 trimethylates lysine-16 of ATF7IP
Equation: 3 SAM + ATF7IP → me3-K16-ATF7IP + 3 SAH
Compartment: nucleoplasm
Enzyme or catalyst: EHMT1,2, protein-lysine N-methyltransferase activity (EC 2.1.1)
Either EHMT2 (also called G9a) or EHMT1 (also called GLP) can trimethylate lysine-16 of ATF7IP (inferred from mouse homologs in Tsusaka et al. 2018). Lysine-16 of ATF7IP is located in a domain that mimics lysine-9 of histone H3, which is also methylated by EHMT2 and EHMT1. Trimethylation of ATF7IP is required for interaction of ATF7IP with MPHOSPH8 (MPP8) of the HUSH complex (inferred from mouse homologs in Tsusaka et al. 2018).
Where:
  SAM = S-adenosyl-L-methionine zwitterion
  me3-K16-ATF7IP: with N6,N6,N6-trimethyl-L-lysine at 16
  SAH = S-adenosyl-L-homocysteine zwitterion
  EHMT1,2 = any of EHMT1, EHMT2
Evidence (PubMed): 30286792
Leads to: step 3, step 6

Step 2. HUSH complex binds LINE1 (L1) RNA
Equation: L1HS,L1PA2,L1PA3 RNA + HUSH complex → HUSH complex:L1 RNA
Compartment: nucleoplasm
Both Periphilin (PPHLN1) (Castello et al. 2012, Seczynska et al. 2022) and TASOR (Queiroz et al. 2019, Douse et al. 2020) of the HUSH complex bind RNA. The HUSH complex binds transcripts from active LINE1 retroelements prior to transcriptional repression of those elements (Seczynska et al. 2022). Increased binding of the HUSH complex to LINE1 retroelements is observed upon transcription through the LINE1 retroelement (Liu et al. 2018). The C-terminal region of PPHLN1 binds TASOR and the N-terminal region self-aggregates and probably binds RNA (Prigozhin et al. 2020).
Where:
  L1HS,L1PA2,L1PA3 RNA = any of L1PA2 RNA, L1PA3 RNA, L1HS RNA
  HUSH complex = complex of MPHOSPH8, TASOR, 2 PPHLN1
  HUSH complex:L1 RNA = complex of L1HS,L1PA2,L1PA3 RNA, HUSH complex
Evidence (PubMed): 30607034, 22658674, 33009411, 34794168, 29211708, 32976585
Leads to: step 3

Step 3. me3-K16-ATF7IP:SETDB1 and MORC2 bind MPHOSPH8 (MPP8) in HUSH complex:L1 RNA
Equation: me3-K16-ATF7IP:SETDB1 + MORC2 + HUSH complex:L1 RNA → me3-K16-ATF7IP:SETDB1:MORC2:HUSH complex:L1 RNA
Compartment: nucleoplasm
The HUSH complex binds ATF7IP:SETDB1 (Timms et al. 2016) and MORC2 (Tchasovnikarova et al. 2017, Liu et al. 2018). Trimethylation of lysine-16 on ATF7IP is required for interaction with MPHOSPH8 of the HUSH complex (inferred from mouse homologs in Liu et al. 2018). SETDB1 trimethylates histone H3 on lysine-9 (Seczynska et al. 2022) and MORC2 acts to compact chromatin (Tchasovnikarova et al. 2017) at loci bound by the HUSH complex.
Where:
  me3-K16-ATF7IP:SETDB1 = complex of SETDB1, me3-K16-ATF7IP
  me3-K16-ATF7IP:SETDB1:MORC2:HUSH complex:L1 RNA = complex of me3-K16-ATF7IP:SETDB1, MORC2, HUSH complex:L1 RNA
Evidence (PubMed): 27732843, 28581500, 30286792, 34794168, 29211708
Leads to: step 4

Step 4. SETDB1 in me3-K16-ATF7IP:SETDB1:MORC2:HUSH complex:L1 RNA trimethylates lysine-9 of histone H3 (H3K9me3)
Equation: Nucleosome (Deacetylated) + 6 SAM → Nucleosome with H3K9me3 + 6 SAH
Compartment: nucleoplasm
Enzyme or catalyst: me3-K16-ATF7IP:SETDB1:MORC2:HUSH complex:L1 RNA, histone H3 methyltransferase activity (active unit: SETDB1)
SETDB1 tethered to retroelement nascent RNA via the HUSH complex trimethylates lysine-9 of histone H3 in nucleosomes of retroelement chromatin (Seczynska et al. 2022).
Where:
  Nucleosome (Deacetylated) = complex of 2 HIST1H4 (H4C1), 2 Histone H2B, 2 Histone H2A, 2 Histone H3
  Histone H2B = any of HIST1H2BK, HIST3H2BB, HIST1H2BA (H2BC1), HIST1H2BC (H2BC4), HIST1H2BD (H2BC5), HIST1H2BL, HIST1H2BN, HIST1H2BM, HIST1H2BB (H2BC3), HIST1H2BH (H2BC9), HIST1H2BO, HIST2H2BE, HIST1H2BJ, H2BFS (H2BC12L)
  Histone H2A = any of Histone H2A-Bbd (H2AB1), HIST1H2AB (H2AC4), HIST1H2AJ, HIST1H2AD (H2AC7), HIST1H2AC (H2AC6), HIST2H2AA3, HIST2H2AC, H2AFJ (H2AJ), H2AFV (H2AZ2), H2AFX (H2AX)
  Histone H3 = any of HIST1H3A (H3C1), HIST2H3A (H3C15), H3F3A (H3-3A)
  Nucleosome with H3K9me3 = complex of 2 HIST1H4 (H4C1), 2 Histone H2B, 2 Histone H2A, 2 H3K9me3
  H3K9me3 = any of Me3K10-HIST1H3A (H3C1), Me3K10-HIST2H3A (H3C15), Me3K-10-H3F3A (H3-3A)
  Me3K10-HIST1H3A (H3C1): with N6,N6,N6-trimethyl-L-lysine at 10
  Me3K10-HIST2H3A (H3C15): with N6,N6,N6-trimethyl-L-lysine at 10
  Me3K-10-H3F3A (H3-3A): with N6,N6,N6-trimethyl-L-lysine at 10
Evidence (PubMed): 34794168
Leads to: step 5

Step 5. MPHOSPH8 (MPP8) in HUSH complex binds histone H3 trimethyl-lysine 9 (H3K9me3) in L1HS,L1PA2,3 heterochromatin
Equation: HUSH complex + L1HS,L1PA2,3:Nucleosome with H2K9me3 → HUSH complex:L1HS,L1PA2,3:Nucleosome with H3K9me3
Compartment: nucleoplasm
The chromodomain of the MPHOSPH8 (MPP8) subunit of the HUSH complex binds trimethylated lysine-9 of histone H3 (H3K9me3) (Kokura et al. 2010, Li et al. 2011, Tchasovnikarova et al. 2015) and recruits the HUSH complex to existing repressive chromatin (Tchasovnikarova et al. 2015). TASOR serves as the central unit of the HUSH complex by binding both MPHOSPH8 and PPHLN1 (Douse et al. 2020). Periphilin (PPHLN1) binds as a dimer to TASOR (Prigozhin et al. 2020). The HUSH complex binds young L1 elements L1HS, L1PA2, L1PA3 (Liu et al. 2018, Robbez-Masson et al. 2018).
Where:
  L1HS,L1PA2,3:Nucleosome with H2K9me3 = complex of Nucleosome with H3K9me3, L1HS,L1PA2,3
  L1HS,L1PA2,3 = any of L1HS, L1PA2, L1PA3
  HUSH complex:L1HS,L1PA2,3:Nucleosome with H3K9me3 = complex of HUSH complex, L1HS,L1PA2,3:Nucleosome with H2K9me3
Evidence (PubMed): 20871592, 26022416, 29728366, 33009411, 32976585, 29211708, 22022377
Leads to: step 8, step 6

Step 6. me3-K16-ATF7IP:SETDB1 and MORC2 bind MPHOSPH8 (MPP8) in HUSH complex:L1HS,L1PA2,3 heterochromatin
Equation: me3-K16-ATF7IP:SETDB1 + HUSH complex:L1HS,L1PA2,3:Nucleosome with H3K9me3 + MORC2 → me3-K16-ATF7IP:SETDB1:MORC2:HUSH complex:L1HS,L1PA2,3:Nucleosome with H3K9me3
Compartment: nucleoplasm
The HUSH complex bound to young L1 retroelements (Liu et al. 2018, Robbez-Masson et al. 2018) recruits both ATP7IP:SETDB1 (Tchasovnikarova et al. 2015) and MORC (Tchasovnikarova et al. 2017). Trimethylated lysine-16 of ATF7IP is required for binding to MPHOSPH8 (MPP8) of the HUSH complex (Robbez-Masson et al. 2018, and inferred from mouse homologs in Tsusaka et al. 2018). SETDB1 trimethylates lysine-9 of histone H3 (H3K9me3, Tchasovnikarova et al. 2015) and the ATP-dependent chromatin remodeler MORC2 acts to compact chromatin (Tchasovnikarova et al. 2017).
Where:
  me3-K16-ATF7IP:SETDB1:MORC2:HUSH complex:L1HS,L1PA2,3:Nucleosome with H3K9me3 = complex of me3-K16-ATF7IP:SETDB1, HUSH complex:L1HS,L1PA2,3:Nucleosome with H3K9me3, MORC2
Evidence (PubMed): 26022416, 28581500, 29728366, 30286792, 29211708
Leads to: step 7

Step 7. SETDB1 in me3-K16-ATF7IP:SETDB1:MORC2:HUSH complex:L1HS,L1PA2,3 heterochromatin trimethylates lysine-9 of histone H3 in adjacent nucleosome
Equation: Nucleosome (Deacetylated) + 6 SAM → Nucleosome with H3K9me3 + 6 SAH
Compartment: nucleoplasm
Enzyme or catalyst: me3-K16-ATF7IP:SETDB1:MORC2:HUSH complex:L1HS,L1PA2,3:Nucleosome with H3K9me3, histone H3 methyltransferase activity (active unit: SETDB1)
SETDB1 bound to the HUSH complex via ATF7IP (Timms et al. 2016) trimethylates lysine-9 of histone H3 (H3K9). By binding trimethylated H3K9 on one nucleosome and recruiting SETDB1 to trimethylate H3K9 on an adjacent nucleosome, the HUSH complex causes heterochromatin spreading (Tchasovnikarova et al. 2015, Seczynska et al. 2022).
Evidence (PubMed): 27732843, 26022416, 34794168, 29211708

Step 8. MPHOSPH8 of the HUSH complex bound to retroelement chromatin binds ZCCHC8 of the NEXT complex
Equation: HUSH complex:L1HS,L1PA2,3:Nucleosome with H3K9me3 + NEXT complex → NEXT complex:HUSH complex:L1HS:L1PA2,3:Nucleosome with H3K9me3
Compartment: nucleoplasm
The HUSH complex bound to trimethylated histone H3 of retroelement chromatin recruits the NEXT RNA degradation complex (RBM7:ZCCHC8:SKIV2L2) (inferred from mouse homologs in Garland et al. 2022). MPHOSPH8 (MPP8) of the HUSH complex binds ZCCHC8 close to the site on ZCCHC8 bound by SKIV2L2 (MTR4) (inferred from mouse homologs in Garland et al. 2022). NEXT and HUSH cooperate to repress expression of retroelements, with NEXT suppressing shorter, non-polyadenylated transcripts, likely through RNA degradation, and HUSH suppressing full-length polyadenylated transcripts, likely through repression of transcription (inferred from mouse homologs in Garland et al. 2022). The TASOR subunit of the HUSH complex contains a catalytically active PARP domain that is necessary for targeted H3K9me3 deposition and therefore may direct the HUSH complex to genomic targets (Douse et al. 2020).
Where:
  NEXT complex = complex of ZCCHC8, MTR4 (MTREX), RBM7
  NEXT complex:HUSH complex:L1HS:L1PA2,3:Nucleosome with H3K9me3 = complex of HUSH complex, L1HS,L1PA2,3:Nucleosome with H2K9me3, NEXT complex
Evidence (PubMed): 35349793, 33009411

Genes (39): ATF7IP, EHMT1, EHMT2, H2AB1, H2AC14, H2AC18, H2AC20, H2AC4, H2AC6, H2AC7, H2AJ, H2AX, H2AZ2, H2BC1, H2BC11, H2BC12, H2BC12L, H2BC13, H2BC14, H2BC15, H2BC17, H2BC21, H2BC26, H2BC3, H2BC4, H2BC5, H2BC9, H3-3A, H3C1, H3C15, H4C1, MORC2, MPHOSPH8, MTREX, PPHLN1, RBM7, SETDB1, TASOR, ZCCHC8